# 22q11.2 deletion syndrome
KEGG disease H01525
Also called: CATCH22
Category: Chromosomal abnormality

The 22q11.2 deletion syndrome is the most common microdeletion disorder with an estimated prevalence of 1 in 3000-6000 live births. Most of the patients show the common 3 Mb deletion, but proximal 1.5 Mb deletion and unusual deletions located outside the common deleted region, have been detected. Various syndromes have been associated with 22q11.2 deletion including DiGeorge syndrome (DGS), velocardiofacial syndrome (VCFS), conotruncal anomaly face syndrome (CTAF), and isolated and familial forms of cardiovascular malformation. Microdeletions of 22q11.2 have been found in more than 90% of patients with DGS and over 85% of VCFS/ CTAF patients. In addition, several patients with Opitz-GBBB syndrome have been reported with microdeletions of 22q11. The variability in the clinical expression of this disease is extremely wide. Classical features include congenital heart disease, velopharyngeal insufficiency or cleft palate, facial anomalies, speech and learning disabilities, neonatal hypocalcemia, and T-cell immune deficit. Nevertheless, the spectrum of anomalies associated with 22q11.2 deletion is becoming wider and wider. Some cardiovascular abnormalities are relatively specific for the syndrome. An interruption of the aortic arch, type-B (IAA-B) is associated with deletion 22q11 in approximately 50% of cases. Other defects including tetralogy of Fallot, double outflow right ventricle, ventricular septal defect and an aberrant origin of the right subclavian artery are frequently found.

Genes:
* TBX1 (T-box transcription factor 1)

Subgroups:
* DiGeorge syndrome
* Velocardiofacial syndrome
* 22q11.2 distal deletion syndrome

Classification:
* Human diseases in ICD-11 classification > 20 Developmental anomalies > Chromosomal anomalies, excluding gene mutations > LD44  Deletions of the autosomes

Cross-references:
* ICD-11: LD44.N0
* MeSH: D058165 C567511
* OMIM: 611867

References:
* Leoni C et al. Neural tube defects and atypical deletion on 22q11.2. Am J Med Genet A 164A:2701-6 (2014) doi:10.1002/ajmg.a.36701
* Digilio M et al. Clinical manifestations of Deletion 22q11.2 syndrome (DiGeorge/Velo-Cardio-Facial syndrome). Images Paediatr Cardiol 7:23-34 (2005)
* Scambler PJ. 22q11 deletion syndrome: a role for TBX1 in pharyngeal and cardiovascular development. Pediatr Cardiol 31:378-90 (2010) doi:10.1007/s00246-009-9613-0
* Ben-Shachar S et al. 22q11.2 distal deletion: a recurrent genomic disorder distinct from DiGeorge syndrome and velocardiofacial syndrome. Am J Hum Genet 82:214-21 (2008) doi:10.1016/j.ajhg.2007.09.014
